Pathway figure: Ingenuity Pathway Analysis (IPA) on genes modulated by BaP in G1-enriched MCF7 cell cultures
Paper: Influence of cell cycle on responses of MCF-7 cells to benzo[a]pyrene. Hamza Hamouchene, et al. BMC Genomics. 2011;12:333-333. PMC3145607, F5
Text mining of the figure suggests these Homo sapiens genes: NKX3-1, KRT18, ATF4, RPRM, BLMH, PHIP, PKD2, PTN, CDH10, HOXB7, FGFR2, FGF13, PTGER4, ANGPT2, IL27RA, NAB1, EGR1, GNAS, PAQR3, JUN, RASGRP1, STMN1, MYLK, CD4, PAWR

Caption: Ingenuity Pathway Analysis (IPA) on genes modulated by BaP in G1-enriched MCF7 cell cultures. Gene lists of 1.5-fold differentially expressed genes in different phases were imported to IPA software, which revealed the involvement of several pathways and genes in the response to BaP. Two networks are shown here. Red colour denotes up-regulation and green colour denotes down-regulation. The IPA legend is shown in Additional file 6.
